Action of 3-CH2Cl in the suppression of NFKB expression
2-((3-(chloromethyl) benzoyl) oxy) benzoic acid suppresses NF-κB expression in the kidneys and lungs of LPS-Induced BALB/C mice. Kuncoro Foe, et al. J Adv Pharm Technol Res. 2025;16(3). PMC12401516, F4

Mechanism of action of 3-CH2Cl in the suppression of NF-κB expression. (A) The canonical inflammatory pathway at the cellular level is activated by the binding of a ligand to toll-like receptor-4. (B) 3-CH2Cl decreases NF-kB expression, presumably by inhibiting IkBα degradation. (C) The antipyretic effect of 3-CH2Cl is hypothesized to be due to its binding to the COX-2 receptor

Automatic matches of the figure's words to Homo sapiens gene names (unchecked): TIRAP, MYD88, RELA
Automatic matches of the figure's words to Mus musculus gene names (unchecked): Il1, Tirap, Myd88, asa, Rela
